Multi-immune modulation with rilzabrutinib
Evaluating rilzabrutinib in the treatment of immune thrombocytopenia. David J. Kuter, et al. Immunotherapy. 2025 Aug 11;17(11). PMC12427540, F1

Multi-immune modulation with rilzabrutinib. Rilzabrutinib acts across the innate and adaptive immune system by inhibiting activation of B cells; potentially reducing autoantibody production; blocking Fcγ receptor – mediated phagocytosis in macrophages in spleen and liver; inhibiting NLRP3 inflammasome activation; and modulating key drivers of thromboinflammation, including NETosis, ROS production, and CLEC-2–mediated platelet activation. Additional effects on other immune cells include inhibition of inflammatory pathways in antigen presenting cells and neutralization of IgE autoantibody responses by FcεR pathway inhibition in mast cells and basophils

Possible Homo sapiens genes, matched automatically to the figure's text: NLRP3, BTK, TLR4, BCR, LYN, SYK, APC
